phosphatidylcholine biosynthesis V

Source: MetaCyc pathway diagram

Processes:
1. SAM + an L-1-phosphatidylethanolamine => H+ + a phosphatidyl-N-methylethanolamine + SAH
   catalysed by: PEMT (inhibited by octyl β-D-glucopyranoside, p-chloromercuriphenylsulfonate, Triton X-100, cholate, SAH, Hg2+); phosphatidylethanolamine N-methyltransferase [endoplasmic reticulum membrane] (inhibited by SAH [endoplasmic reticulum membrane]); PmtA
2. SAM + a phosphatidyl-N-methylethanolamine => SAH + a phosphatidyl-N-dimethylethanolamine + H+
   catalysed by: phosphatidyl-N-methylethanolamine N-methyltransferase; phosphatidyl-N-dimethylethanolamine N-methyltransferase [multifunctional]; phosphatidylethanolamine N-methyltransferase [endoplasmic reticulum membrane] (inhibited by SAH [endoplasmic reticulum membrane]); PLMT (needs or is activated by Mg2+, Ca2+) (inhibited by Hg2+, Triton X-100, cholate, SAH, octyl β-D-glucopyranoside, p-chloromercuriphenylsulfonate)
3. a phosphatidyl-N-dimethylethanolamine + SAM => H+ + SAH + a phosphatidylcholine
   catalysed by: phosphatidylethanolamine N-methyltransferase [endoplasmic reticulum membrane] (inhibited by SAH [endoplasmic reticulum membrane]); phosphatidyl-N-dimethylethanolamine N-methyltransferase; phosphatidyl-N-dimethylethanolamine N-methyltransferase [multifunctional]; PLMT

Identifier: PWY-6825
